CRTC3: pathway-derived functional interactions
Reactome functional interaction network. Organism: Homo sapiens.

- CRTC3 acts on and is inhibited (-) by [activation, inhibition] HDAC3, NCOR1, NR1D1.
- CRTC3 is functionally linked, without direction, to [same complex] CREB1.
- CRTC3 is functionally linked, without direction, to [same reaction] ATF2, MEF2C, MEF2D, PPARGC1A.